Pathway figure: Notch signaling via Deltex
Paper: Notching up another pathway. Keith Brennan, et al. Bioessays. ;24(5):405-410. PMC2494613, F3
Candidate Homo sapiens genes, from OCR of the figure and alias matching: FZD2, FZD9, FZD5, FZD10, CTNNB1, NOTCH4, NOTCH3, FZD6, FZD1, NOTCH2, NOTCH1, FZD8, FZD3, FZD7, FZD4

Caption: The achaete-scute expression is initiated by the combined action of the prepattern genes. However Notch signalling via Deltex represses proneural gene expression. Wingless signalling alleviates this repression locally through the interactions of Dishevelled, Wingless or both with the Notch protein. Inhibition of signalling via Deltex and signalling through the canonical Wingless pathway leads to proneural cluster development from which one or two SOPs will arise.
